# Glycerol-3-phosphate dehydrogenase [NAD+], cytoplasmic (gene GPD1, UniProt Q5EA88, BMDBP00931) (part 4 of 47)

Organism: Bos taurus

## Pathways
Cardiolipin Biosynthesis CL(16:1(9Z)/18:1(9Z)/18:2(9Z,12Z)/18:1(9Z)) (SMP0077912); Cardiolipin Biosynthesis CL(16:1(9Z)/18:1(9Z)/18:2(9Z,12Z)/18:2(9Z,12Z)) (SMP0077913); Cardiolipin Biosynthesis CL(16:1(9Z)/18:1(9Z)/20:4(5Z,8Z,11Z,14Z)/16:1(9Z)) (SMP0077914); Cardiolipin Biosynthesis CL(16:1(9Z)/18:1(9Z)/20:4(5Z,8Z,11Z,14Z)/18:1(11Z)) (SMP0077915); Cardiolipin Biosynthesis CL(16:1(9Z)/18:1(9Z)/20:4(5Z,8Z,11Z,14Z)/18:1(9Z)) (SMP0077916); Cardiolipin Biosynthesis CL(16:1(9Z)/18:1(9Z)/20:4(5Z,8Z,11Z,14Z)/20:4(5Z,8Z,11Z,14Z)) (SMP0077917); Cardiolipin Biosynthesis CL(16:1(9Z)/18:1(9Z)/22:5(4Z,7Z,10Z,13Z,16Z)/16:1(9Z)) (SMP0077918); Cardiolipin Biosynthesis CL(16:1(9Z)/18:1(9Z)/22:5(4Z,7Z,10Z,13Z,16Z)/18:1(11Z)) (SMP0077919); Cardiolipin Biosynthesis CL(16:1(9Z)/18:1(9Z)/22:5(4Z,7Z,10Z,13Z,16Z)/18:1(9Z)) (SMP0077920); Cardiolipin Biosynthesis CL(16:1(9Z)/18:1(9Z)/22:5(4Z,7Z,10Z,13Z,16Z)/22:5(4Z,7Z,10Z,13Z,16Z)) (SMP0077921); Cardiolipin Biosynthesis CL(16:1(9Z)/18:1(9Z)/22:5(4Z,7Z,10Z,13Z,16Z)/22:5(7Z,10Z,13Z,16Z,19Z)) (SMP0077922); Cardiolipin Biosynthesis CL(16:1(9Z)/18:1(9Z)/22:5(7Z,10Z,13Z,16Z,19Z)/16:1(9Z)) (SMP0077923); Cardiolipin Biosynthesis CL(16:1(9Z)/18:1(9Z)/22:5(7Z,10Z,13Z,16Z,19Z)/18:1(11Z)) (SMP0077924); Cardiolipin Biosynthesis CL(16:1(9Z)/18:1(9Z)/22:5(7Z,10Z,13Z,16Z,19Z)/18:1(9Z)) (SMP0077925); Cardiolipin Biosynthesis CL(16:1(9Z)/18:1(9Z)/22:5(7Z,10Z,13Z,16Z,19Z)/22:5(4Z,7Z,10Z,13Z,16Z)) (SMP0077926); Cardiolipin Biosynthesis CL(16:1(9Z)/18:1(9Z)/22:5(7Z,10Z,13Z,16Z,19Z)/22:5(7Z,10Z,13Z,16Z,19Z)) (SMP0077927); Cardiolipin Biosynthesis CL(16:1(9Z)/18:1(9Z)/22:6(4Z,7Z,10Z,13Z,16Z,19Z)/16:1(9Z)) (SMP0077928); Cardiolipin Biosynthesis CL(16:1(9Z)/18:1(9Z)/22:6(4Z,7Z,10Z,13Z,16Z,19Z)/18:1(11Z)) (SMP0077929); Cardiolipin Biosynthesis CL(16:1(9Z)/18:1(9Z)/22:6(4Z,7Z,10Z,13Z,16Z,19Z)/18:1(9Z)) (SMP0077930); Cardiolipin Biosynthesis CL(16:1(9Z)/18:1(9Z)/22:6(4Z,7Z,10Z,13Z,16Z,19Z)/22:6(4Z,7Z,10Z,13Z,16Z,19Z)) (SMP0077931); Cardiolipin Biosynthesis CL(16:1(9Z)/18:2(9Z,12Z)/16:1(9Z)/18:2(9Z,12Z)) (SMP0077932); Cardiolipin Biosynthesis CL(16:1(9Z)/18:2(9Z,12Z)/16:1(9Z)/20:4(5Z,8Z,11Z,14Z)) (SMP0077933); Cardiolipin Biosynthesis CL(16:1(9Z)/18:2(9Z,12Z)/16:1(9Z)/22:5(4Z,7Z,10Z,13Z,16Z)) (SMP0077934); Cardiolipin Biosynthesis CL(16:1(9Z)/18:2(9Z,12Z)/16:1(9Z)/22:5(7Z,10Z,13Z,16Z,19Z)) (SMP0077935); Cardiolipin Biosynthesis CL(16:1(9Z)/18:2(9Z,12Z)/16:1(9Z)/22:6(4Z,7Z,10Z,13Z,16Z,19Z)) (SMP0077936); Cardiolipin Biosynthesis CL(16:1(9Z)/18:2(9Z,12Z)/18:1(11Z)/16:1(9Z)) (SMP0077937); Cardiolipin Biosynthesis CL(16:1(9Z)/18:2(9Z,12Z)/18:1(11Z)/18:1(11Z)) (SMP0077938); Cardiolipin Biosynthesis CL(16:1(9Z)/18:2(9Z,12Z)/18:1(11Z)/18:1(9Z)) (SMP0077939); Cardiolipin Biosynthesis CL(16:1(9Z)/18:2(9Z,12Z)/18:1(11Z)/18:2(9Z,12Z)) (SMP0077940); Cardiolipin Biosynthesis CL(16:1(9Z)/18:2(9Z,12Z)/18:1(9Z)/16:1(9Z)) (SMP0077941); Cardiolipin Biosynthesis CL(16:1(9Z)/18:2(9Z,12Z)/18:1(9Z)/18:1(11Z)) (SMP0077942); Cardiolipin Biosynthesis CL(16:1(9Z)/18:2(9Z,12Z)/18:1(9Z)/18:1(9Z)) (SMP0077943); Cardiolipin Biosynthesis CL(16:1(9Z)/18:2(9Z,12Z)/18:1(9Z)/18:2(9Z,12Z)) (SMP0077944); Cardiolipin Biosynthesis CL(16:1(9Z)/18:2(9Z,12Z)/18:2(9Z,12Z)/16:0) (SMP0077945); Cardiolipin Biosynthesis CL(16:1(9Z)/18:2(9Z,12Z)/18:2(9Z,12Z)/16:1(9Z)) (SMP0077946); Cardiolipin Biosynthesis CL(16:1(9Z)/18:2(9Z,12Z)/18:2(9Z,12Z)/18:0) (SMP0077947); Cardiolipin Biosynthesis CL(16:1(9Z)/18:2(9Z,12Z)/18:2(9Z,12Z)/18:1(11Z)) (SMP0077948); Cardiolipin Biosynthesis CL(16:1(9Z)/18:2(9Z,12Z)/18:2(9Z,12Z)/18:1(9Z)) (SMP0077949); Cardiolipin Biosynthesis CL(16:1(9Z)/18:2(9Z,12Z)/18:2(9Z,12Z)/18:2(9Z,12Z)) (SMP0077950); Cardiolipin Biosynthesis CL(16:1(9Z)/18:2(9Z,12Z)/18:2(9Z,12Z)/20:4(5Z,8Z,11Z,14Z)) (SMP0077951); Cardiolipin Biosynthesis CL(16:1(9Z)/18:2(9Z,12Z)/18:2(9Z,12Z)/22:5(4Z,7Z,10Z,13Z,16Z)) (SMP0077952); Cardiolipin Biosynthesis CL(16:1(9Z)/18:2(9Z,12Z)/18:2(9Z,12Z)/22:5(7Z,10Z,13Z,16Z,19Z)) (SMP0077953); Cardiolipin Biosynthesis CL(16:1(9Z)/18:2(9Z,12Z)/18:2(9Z,12Z)/22:6(4Z,7Z,10Z,13Z,16Z,19Z)) (SMP0077954); Cardiolipin Biosynthesis CL(16:1(9Z)/18:2(9Z,12Z)/20:4(5Z,8Z,11Z,14Z)/16:1(9Z)) (SMP0077955); Cardiolipin Biosynthesis CL(16:1(9Z)/18:2(9Z,12Z)/20:4(5Z,8Z,11Z,14Z)/18:2(9Z,12Z)) (SMP0077956); Cardiolipin Biosynthesis CL(16:1(9Z)/18:2(9Z,12Z)/20:4(5Z,8Z,11Z,14Z)/20:4(5Z,8Z,11Z,14Z)) (SMP0077957); Cardiolipin Biosynthesis CL(16:1(9Z)/18:2(9Z,12Z)/22:5(4Z,7Z,10Z,13Z,16Z)/16:1(9Z)) (SMP0077958); Cardiolipin Biosynthesis CL(16:1(9Z)/18:2(9Z,12Z)/22:5(4Z,7Z,10Z,13Z,16Z)/18:2(9Z,12Z)) (SMP0077959); Cardiolipin Biosynthesis CL(16:1(9Z)/18:2(9Z,12Z)/22:5(4Z,7Z,10Z,13Z,16Z)/22:5(4Z,7Z,10Z,13Z,16Z)) (SMP0077960); Cardiolipin Biosynthesis CL(16:1(9Z)/18:2(9Z,12Z)/22:5(4Z,7Z,10Z,13Z,16Z)/22:5(7Z,10Z,13Z,16Z,19Z)) (SMP0077961); Cardiolipin Biosynthesis CL(16:1(9Z)/18:2(9Z,12Z)/22:5(7Z,10Z,13Z,16Z,19Z)/16:1(9Z)) (SMP0077962); Cardiolipin Biosynthesis CL(16:1(9Z)/18:2(9Z,12Z)/22:5(7Z,10Z,13Z,16Z,19Z)/18:2(9Z,12Z)) (SMP0077963); Cardiolipin Biosynthesis CL(16:1(9Z)/18:2(9Z,12Z)/22:5(7Z,10Z,13Z,16Z,19Z)/22:5(4Z,7Z,10Z,13Z,16Z)) (SMP0077964); Cardiolipin Biosynthesis CL(16:1(9Z)/18:2(9Z,12Z)/22:5(7Z,10Z,13Z,16Z,19Z)/22:5(7Z,10Z,13Z,16Z,19Z)) (SMP0077965); Cardiolipin Biosynthesis CL(16:1(9Z)/18:2(9Z,12Z)/22:6(4Z,7Z,10Z,13Z,16Z,19Z)/16:1(9Z)) (SMP0077966); Cardiolipin Biosynthesis CL(16:1(9Z)/18:2(9Z,12Z)/22:6(4Z,7Z,10Z,13Z,16Z,19Z)/18:2(9Z,12Z)) (SMP0077967); Cardiolipin Biosynthesis CL(16:1(9Z)/18:2(9Z,12Z)/22:6(4Z,7Z,10Z,13Z,16Z,19Z)/22:6(4Z,7Z,10Z,13Z,16Z,19Z)) (SMP0077968); Cardiolipin Biosynthesis CL(16:1(9Z)/20:4(5Z,8Z,11Z,14Z)/16:1(9Z)/20:4(5Z,8Z,11Z,14Z)) (SMP0077969); Cardiolipin Biosynthesis CL(16:1(9Z)/20:4(5Z,8Z,11Z,14Z)/16:1(9Z)/22:5(4Z,7Z,10Z,13Z,16Z)) (SMP0077970); Cardiolipin Biosynthesis CL(16:1(9Z)/20:4(5Z,8Z,11Z,14Z)/16:1(9Z)/22:5(7Z,10Z,13Z,16Z,19Z)) (SMP0077971); Cardiolipin Biosynthesis CL(16:1(9Z)/20:4(5Z,8Z,11Z,14Z)/16:1(9Z)/22:6(4Z,7Z,10Z,13Z,16Z,19Z)) (SMP0077972); Cardiolipin Biosynthesis CL(16:1(9Z)/20:4(5Z,8Z,11Z,14Z)/18:1(11Z)/16:1(9Z)) (SMP0077973); Cardiolipin Biosynthesis CL(16:1(9Z)/20:4(5Z,8Z,11Z,14Z)/18:1(11Z)/18:1(11Z)) (SMP0077974); Cardiolipin Biosynthesis CL(16:1(9Z)/20:4(5Z,8Z,11Z,14Z)/18:1(11Z)/18:1(9Z)) (SMP0077975); Cardiolipin Biosynthesis CL(16:1(9Z)/20:4(5Z,8Z,11Z,14Z)/18:1(11Z)/20:4(5Z,8Z,11Z,14Z)) (SMP0077976); Cardiolipin Biosynthesis CL(16:1(9Z)/20:4(5Z,8Z,11Z,14Z)/18:1(9Z)/16:1(9Z)) (SMP0077977); Cardiolipin Biosynthesis CL(16:1(9Z)/20:4(5Z,8Z,11Z,14Z)/18:1(9Z)/18:1(11Z)) (SMP0077978); Cardiolipin Biosynthesis CL(16:1(9Z)/20:4(5Z,8Z,11Z,14Z)/18:1(9Z)/18:1(9Z)) (SMP0077979); Cardiolipin Biosynthesis CL(16:1(9Z)/20:4(5Z,8Z,11Z,14Z)/18:1(9Z)/20:4(5Z,8Z,11Z,14Z)) (SMP0077980); Cardiolipin Biosynthesis CL(16:1(9Z)/20:4(5Z,8Z,11Z,14Z)/18:2(9Z,12Z)/16:1(9Z)) (SMP0077981); Cardiolipin Biosynthesis CL(16:1(9Z)/20:4(5Z,8Z,11Z,14Z)/18:2(9Z,12Z)/18:2(9Z,12Z)) (SMP0077982); Cardiolipin Biosynthesis CL(16:1(9Z)/20:4(5Z,8Z,11Z,14Z)/18:2(9Z,12Z)/20:4(5Z,8Z,11Z,14Z)) (SMP0077983); Cardiolipin Biosynthesis CL(16:1(9Z)/20:4(5Z,8Z,11Z,14Z)/20:4(5Z,8Z,11Z,14Z)/16:0) (SMP0077984); Cardiolipin Biosynthesis CL(16:1(9Z)/20:4(5Z,8Z,11Z,14Z)/20:4(5Z,8Z,11Z,14Z)/16:1(9Z)) (SMP0077985); Cardiolipin Biosynthesis CL(16:1(9Z)/20:4(5Z,8Z,11Z,14Z)/20:4(5Z,8Z,11Z,14Z)/18:0) (SMP0077986); Cardiolipin Biosynthesis CL(16:1(9Z)/20:4(5Z,8Z,11Z,14Z)/20:4(5Z,8Z,11Z,14Z)/18:1(11Z)) (SMP0077987); Cardiolipin Biosynthesis CL(16:1(9Z)/20:4(5Z,8Z,11Z,14Z)/20:4(5Z,8Z,11Z,14Z)/18:1(9Z)) (SMP0077988); Cardiolipin Biosynthesis CL(16:1(9Z)/20:4(5Z,8Z,11Z,14Z)/20:4(5Z,8Z,11Z,14Z)/18:2(9Z,12Z)) (SMP0077989); Cardiolipin Biosynthesis CL(16:1(9Z)/20:4(5Z,8Z,11Z,14Z)/20:4(5Z,8Z,11Z,14Z)/20:4(5Z,8Z,11Z,14Z)) (SMP0077990); Cardiolipin Biosynthesis CL(16:1(9Z)/20:4(5Z,8Z,11Z,14Z)/20:4(5Z,8Z,11Z,14Z)/22:5(4Z,7Z,10Z,13Z,16Z)) (SMP0077991); Cardiolipin Biosynthesis CL(16:1(9Z)/20:4(5Z,8Z,11Z,14Z)/20:4(5Z,8Z,11Z,14Z)/22:5(7Z,10Z,13Z,16Z,19Z)) (SMP0077992); Cardiolipin Biosynthesis CL(16:1(9Z)/20:4(5Z,8Z,11Z,14Z)/20:4(5Z,8Z,11Z,14Z)/22:6(4Z,7Z,10Z,13Z,16Z,19Z)) (SMP0077993); Cardiolipin Biosynthesis CL(16:1(9Z)/20:4(5Z,8Z,11Z,14Z)/22:5(4Z,7Z,10Z,13Z,16Z)/16:1(9Z)) (SMP0077994); Cardiolipin Biosynthesis CL(16:1(9Z)/20:4(5Z,8Z,11Z,14Z)/22:5(4Z,7Z,10Z,13Z,16Z)/20:4(5Z,8Z,11Z,14Z)) (SMP0077995); Cardiolipin Biosynthesis CL(16:1(9Z)/20:4(5Z,8Z,11Z,14Z)/22:5(4Z,7Z,10Z,13Z,16Z)/22:5(4Z,7Z,10Z,13Z,16Z)) (SMP0077996); Cardiolipin Biosynthesis CL(16:1(9Z)/20:4(5Z,8Z,11Z,14Z)/22:5(4Z,7Z,10Z,13Z,16Z)/22:5(7Z,10Z,13Z,16Z,19Z)) (SMP0077997); Cardiolipin Biosynthesis CL(16:1(9Z)/20:4(5Z,8Z,11Z,14Z)/22:5(7Z,10Z,13Z,16Z,19Z)/16:1(9Z)) (SMP0077998); Cardiolipin Biosynthesis CL(16:1(9Z)/20:4(5Z,8Z,11Z,14Z)/22:5(7Z,10Z,13Z,16Z,19Z)/20:4(5Z,8Z,11Z,14Z)) (SMP0077999); Cardiolipin Biosynthesis CL(16:1(9Z)/20:4(5Z,8Z,11Z,14Z)/22:5(7Z,10Z,13Z,16Z,19Z)/22:5(4Z,7Z,10Z,13Z,16Z)) (SMP0078000); Cardiolipin Biosynthesis CL(16:1(9Z)/20:4(5Z,8Z,11Z,14Z)/22:5(7Z,10Z,13Z,16Z,19Z)/22:5(7Z,10Z,13Z,16Z,19Z)) (SMP0078001); Cardiolipin Biosynthesis CL(16:1(9Z)/20:4(5Z,8Z,11Z,14Z)/22:6(4Z,7Z,10Z,13Z,16Z,19Z)/16:1(9Z)) (SMP0078002); Cardiolipin Biosynthesis CL(16:1(9Z)/20:4(5Z,8Z,11Z,14Z)/22:6(4Z,7Z,10Z,13Z,16Z,19Z)/20:4(5Z,8Z,11Z,14Z)) (SMP0078003); Cardiolipin Biosynthesis CL(16:1(9Z)/20:4(5Z,8Z,11Z,14Z)/22:6(4Z,7Z,10Z,13Z,16Z,19Z)/22:6(4Z,7Z,10Z,13Z,16Z,19Z)) (SMP0078004); Cardiolipin Biosynthesis CL(16:1(9Z)/22:5(4Z,7Z,10Z,13Z,16Z)/16:1(9Z)/22:5(4Z,7Z,10Z,13Z,16Z)) (SMP0078005); Cardiolipin Biosynthesis CL(16:1(9Z)/22:5(4Z,7Z,10Z,13Z,16Z)/16:1(9Z)/22:5(7Z,10Z,13Z,16Z,19Z)) (SMP0078006); Cardiolipin Biosynthesis CL(16:1(9Z)/22:5(4Z,7Z,10Z,13Z,16Z)/16:1(9Z)/22:6(4Z,7Z,10Z,13Z,16Z,19Z)) (SMP0078007); Cardiolipin Biosynthesis CL(16:1(9Z)/22:5(4Z,7Z,10Z,13Z,16Z)/18:1(11Z)/16:1(9Z)) (SMP0078008); Cardiolipin Biosynthesis CL(16:1(9Z)/22:5(4Z,7Z,10Z,13Z,16Z)/18:1(11Z)/18:1(11Z)) (SMP0078009); Cardiolipin Biosynthesis CL(16:1(9Z)/22:5(4Z,7Z,10Z,13Z,16Z)/18:1(11Z)/18:1(9Z)) (SMP0078010); Cardiolipin Biosynthesis CL(16:1(9Z)/22:5(4Z,7Z,10Z,13Z,16Z)/18:1(11Z)/22:5(4Z,7Z,10Z,13Z,16Z)) (SMP0078011); Cardiolipin Biosynthesis CL(16:1(9Z)/22:5(4Z,7Z,10Z,13Z,16Z)/18:1(11Z)/22:5(7Z,10Z,13Z,16Z,19Z)) (SMP0078012); Cardiolipin Biosynthesis CL(16:1(9Z)/22:5(4Z,7Z,10Z,13Z,16Z)/18:1(9Z)/16:1(9Z)) (SMP0078013); Cardiolipin Biosynthesis CL(16:1(9Z)/22:5(4Z,7Z,10Z,13Z,16Z)/18:1(9Z)/18:1(11Z)) (SMP0078014); Cardiolipin Biosynthesis CL(16:1(9Z)/22:5(4Z,7Z,10Z,13Z,16Z)/18:1(9Z)/18:1(9Z)) (SMP0078015); Cardiolipin Biosynthesis CL(16:1(9Z)/22:5(4Z,7Z,10Z,13Z,16Z)/18:1(9Z)/22:5(4Z,7Z,10Z,13Z,16Z)) (SMP0078016); Cardiolipin Biosynthesis CL(16:1(9Z)/22:5(4Z,7Z,10Z,13Z,16Z)/18:1(9Z)/22:5(7Z,10Z,13Z,16Z,19Z)) (SMP0078017); Cardiolipin Biosynthesis CL(16:1(9Z)/22:5(4Z,7Z,10Z,13Z,16Z)/18:2(9Z,12Z)/16:1(9Z)) (SMP0078018); Cardiolipin Biosynthesis CL(16:1(9Z)/22:5(4Z,7Z,10Z,13Z,16Z)/18:2(9Z,12Z)/18:2(9Z,12Z)) (SMP0078019); Cardiolipin Biosynthesis CL(16:1(9Z)/22:5(4Z,7Z,10Z,13Z,16Z)/18:2(9Z,12Z)/22:5(4Z,7Z,10Z,13Z,16Z)) (SMP0078020); Cardiolipin Biosynthesis CL(16:1(9Z)/22:5(4Z,7Z,10Z,13Z,16Z)/18:2(9Z,12Z)/22:5(7Z,10Z,13Z,16Z,19Z)) (SMP0078021); Cardiolipin Biosynthesis CL(16:1(9Z)/22:5(4Z,7Z,10Z,13Z,16Z)/20:4(5Z,8Z,11Z,14Z)/16:1(9Z)) (SMP0078022); Cardiolipin Biosynthesis CL(16:1(9Z)/22:5(4Z,7Z,10Z,13Z,16Z)/20:4(5Z,8Z,11Z,14Z)/20:4(5Z,8Z,11Z,14Z)) (SMP0078023); Cardiolipin Biosynthesis CL(16:1(9Z)/22:5(4Z,7Z,10Z,13Z,16Z)/20:4(5Z,8Z,11Z,14Z)/22:5(4Z,7Z,10Z,13Z,16Z)) (SMP0078024); Cardiolipin Biosynthesis CL(16:1(9Z)/22:5(4Z,7Z,10Z,13Z,16Z)/20:4(5Z,8Z,11Z,14Z)/22:5(7Z,10Z,13Z,16Z,19Z)) (SMP0078025); Cardiolipin Biosynthesis CL(16:1(9Z)/22:5(4Z,7Z,10Z,13Z,16Z)/22:5(4Z,7Z,10Z,13Z,16Z)/16:0) (SMP0078026); Cardiolipin Biosynthesis CL(16:1(9Z)/22:5(4Z,7Z,10Z,13Z,16Z)/22:5(4Z,7Z,10Z,13Z,16Z)/16:1(9Z)) (SMP0078027); Cardiolipin Biosynthesis CL(16:1(9Z)/22:5(4Z,7Z,10Z,13Z,16Z)/22:5(4Z,7Z,10Z,13Z,16Z)/18:0) (SMP0078028); Cardiolipin Biosynthesis CL(16:1(9Z)/22:5(4Z,7Z,10Z,13Z,16Z)/22:5(4Z,7Z,10Z,13Z,16Z)/18:1(11Z)) (SMP0078029); Cardiolipin Biosynthesis CL(16:1(9Z)/22:5(4Z,7Z,10Z,13Z,16Z)/22:5(4Z,7Z,10Z,13Z,16Z)/18:1(9Z)) (SMP0078030); Cardiolipin Biosynthesis CL(16:1(9Z)/22:5(4Z,7Z,10Z,13Z,16Z)/22:5(4Z,7Z,10Z,13Z,16Z)/18:2(9Z,12Z)) (SMP0078031); Cardiolipin Biosynthesis CL(16:1(9Z)/22:5(4Z,7Z,10Z,13Z,16Z)/22:5(4Z,7Z,10Z,13Z,16Z)/20:4(5Z,8Z,11Z,14Z)) (SMP0078032); Cardiolipin Biosynthesis CL(16:1(9Z)/22:5(4Z,7Z,10Z,13Z,16Z)/22:5(4Z,7Z,10Z,13Z,16Z)/22:5(4Z,7Z,10Z,13Z,16Z)) (SMP0078033); Cardiolipin Biosynthesis CL(16:1(9Z)/22:5(4Z,7Z,10Z,13Z,16Z)/22:5(4Z,7Z,10Z,13Z,16Z)/22:5(7Z,10Z,13Z,16Z,19Z)) (SMP0078034); Cardiolipin Biosynthesis CL(16:1(9Z)/22:5(4Z,7Z,10Z,13Z,16Z)/22:5(4Z,7Z,10Z,13Z,16Z)/22:6(4Z,7Z,10Z,13Z,16Z,19Z)) (SMP0078035); Cardiolipin Biosynthesis CL(16:1(9Z)/22:5(4Z,7Z,10Z,13Z,16Z)/22:5(7Z,10Z,13Z,16Z,19Z)/16:0) (SMP0078036); Cardiolipin Biosynthesis CL(16:1(9Z)/22:5(4Z,7Z,10Z,13Z,16Z)/22:5(7Z,10Z,13Z,16Z,19Z)/16:1(9Z)) (SMP0078037); Cardiolipin Biosynthesis CL(16:1(9Z)/22:5(4Z,7Z,10Z,13Z,16Z)/22:5(7Z,10Z,13Z,16Z,19Z)/18:0) (SMP0078038); Cardiolipin Biosynthesis CL(16:1(9Z)/22:5(4Z,7Z,10Z,13Z,16Z)/22:5(7Z,10Z,13Z,16Z,19Z)/18:1(11Z)) (SMP0078039); Cardiolipin Biosynthesis CL(16:1(9Z)/22:5(4Z,7Z,10Z,13Z,16Z)/22:5(7Z,10Z,13Z,16Z,19Z)/18:1(9Z)) (SMP0078040); Cardiolipin Biosynthesis CL(16:1(9Z)/22:5(4Z,7Z,10Z,13Z,16Z)/22:5(7Z,10Z,13Z,16Z,19Z)/18:2(9Z,12Z)) (SMP0078041); Cardiolipin Biosynthesis CL(16:1(9Z)/22:5(4Z,7Z,10Z,13Z,16Z)/22:5(7Z,10Z,13Z,16Z,19Z)/20:4(5Z,8Z,11Z,14Z)) (SMP0078042); Cardiolipin Biosynthesis CL(16:1(9Z)/22:5(4Z,7Z,10Z,13Z,16Z)/22:5(7Z,10Z,13Z,16Z,19Z)/22:5(4Z,7Z,10Z,13Z,16Z)) (SMP0078043); Cardiolipin Biosynthesis CL(16:1(9Z)/22:5(4Z,7Z,10Z,13Z,16Z)/22:5(7Z,10Z,13Z,16Z,19Z)/22:5(7Z,10Z,13Z,16Z,19Z)) (SMP0078044); Cardiolipin Biosynthesis CL(16:1(9Z)/22:5(4Z,7Z,10Z,13Z,16Z)/22:5(7Z,10Z,13Z,16Z,19Z)/22:6(4Z,7Z,10Z,13Z,16Z,19Z)) (SMP0078045); Cardiolipin Biosynthesis CL(16:1(9Z)/22:5(4Z,7Z,10Z,13Z,16Z)/22:6(4Z,7Z,10Z,13Z,16Z,19Z)/16:1(9Z)) (SMP0078046); Cardiolipin Biosynthesis CL(16:1(9Z)/22:5(4Z,7Z,10Z,13Z,16Z)/22:6(4Z,7Z,10Z,13Z,16Z,19Z)/22:5(4Z,7Z,10Z,13Z,16Z)) (SMP0078047); Cardiolipin Biosynthesis CL(16:1(9Z)/22:5(4Z,7Z,10Z,13Z,16Z)/22:6(4Z,7Z,10Z,13Z,16Z,19Z)/22:5(7Z,10Z,13Z,16Z,19Z)) (SMP0078048); Cardiolipin Biosynthesis CL(16:1(9Z)/22:5(4Z,7Z,10Z,13Z,16Z)/22:6(4Z,7Z,10Z,13Z,16Z,19Z)/22:6(4Z,7Z,10Z,13Z,16Z,19Z)) (SMP0078049); Cardiolipin Biosynthesis CL(16:1(9Z)/22:5(7Z,10Z,13Z,16Z,19Z)/16:1(9Z)/22:5(7Z,10Z,13Z,16Z,19Z)) (SMP0078050); Cardiolipin Biosynthesis CL(16:1(9Z)/22:5(7Z,10Z,13Z,16Z,19Z)/16:1(9Z)/22:6(4Z,7Z,10Z,13Z,16Z,19Z)) (SMP0078051); Cardiolipin Biosynthesis CL(16:1(9Z)/22:5(7Z,10Z,13Z,16Z,19Z)/18:1(11Z)/16:1(9Z)) (SMP0078052); Cardiolipin Biosynthesis CL(16:1(9Z)/22:5(7Z,10Z,13Z,16Z,19Z)/18:1(11Z)/18:1(11Z)) (SMP0078053); Cardiolipin Biosynthesis CL(16:1(9Z)/22:5(7Z,10Z,13Z,16Z,19Z)/18:1(11Z)/18:1(9Z)) (SMP0078054); Cardiolipin Biosynthesis CL(16:1(9Z)/22:5(7Z,10Z,13Z,16Z,19Z)/18:1(11Z)/22:5(4Z,7Z,10Z,13Z,16Z)) (SMP0078055); Cardiolipin Biosynthesis CL(16:1(9Z)/22:5(7Z,10Z,13Z,16Z,19Z)/18:1(11Z)/22:5(7Z,10Z,13Z,16Z,19Z)) (SMP0078056); Cardiolipin Biosynthesis CL(16:1(9Z)/22:5(7Z,10Z,13Z,16Z,19Z)/18:1(9Z)/16:1(9Z)) (SMP0078057); Cardiolipin Biosynthesis CL(16:1(9Z)/22:5(7Z,10Z,13Z,16Z,19Z)/18:1(9Z)/18:1(11Z)) (SMP0078058); Cardiolipin Biosynthesis CL(16:1(9Z)/22:5(7Z,10Z,13Z,16Z,19Z)/18:1(9Z)/18:1(9Z)) (SMP0078059); Cardiolipin Biosynthesis CL(16:1(9Z)/22:5(7Z,10Z,13Z,16Z,19Z)/18:1(9Z)/22:5(4Z,7Z,10Z,13Z,16Z)) (SMP0078060); Cardiolipin Biosynthesis CL(16:1(9Z)/22:5(7Z,10Z,13Z,16Z,19Z)/18:1(9Z)/22:5(7Z,10Z,13Z,16Z,19Z)) (SMP0078061); Cardiolipin Biosynthesis CL(16:1(9Z)/22:5(7Z,10Z,13Z,16Z,19Z)/18:2(9Z,12Z)/16:1(9Z)) (SMP0078062); Cardiolipin Biosynthesis CL(16:1(9Z)/22:5(7Z,10Z,13Z,16Z,19Z)/18:2(9Z,12Z)/18:2(9Z,12Z)) (SMP0078063); Cardiolipin Biosynthesis CL(16:1(9Z)/22:5(7Z,10Z,13Z,16Z,19Z)/18:2(9Z,12Z)/22:5(4Z,7Z,10Z,13Z,16Z)) (SMP0078064); Cardiolipin Biosynthesis CL(16:1(9Z)/22:5(7Z,10Z,13Z,16Z,19Z)/18:2(9Z,12Z)/22:5(7Z,10Z,13Z,16Z,19Z)) (SMP0078065); Cardiolipin Biosynthesis CL(16:1(9Z)/22:5(7Z,10Z,13Z,16Z,19Z)/20:4(5Z,8Z,11Z,14Z)/16:1(9Z)) (SMP0078066); Cardiolipin Biosynthesis CL(16:1(9Z)/22:5(7Z,10Z,13Z,16Z,19Z)/20:4(5Z,8Z,11Z,14Z)/20:4(5Z,8Z,11Z,14Z)) (SMP0078067); Cardiolipin Biosynthesis CL(16:1(9Z)/22:5(7Z,10Z,13Z,16Z,19Z)/20:4(5Z,8Z,11Z,14Z)/22:5(4Z,7Z,10Z,13Z,16Z)) (SMP0078068); Cardiolipin Biosynthesis CL(16:1(9Z)/22:5(7Z,10Z,13Z,16Z,19Z)/20:4(5Z,8Z,11Z,14Z)/22:5(7Z,10Z,13Z,16Z,19Z)) (SMP0078069); Cardiolipin Biosynthesis CL(16:1(9Z)/22:5(7Z,10Z,13Z,16Z,19Z)/22:5(4Z,7Z,10Z,13Z,16Z)/16:0) (SMP0078070); Cardiolipin Biosynthesis CL(16:1(9Z)/22:5(7Z,10Z,13Z,16Z,19Z)/22:5(4Z,7Z,10Z,13Z,16Z)/16:1(9Z)) (SMP0078071); Cardiolipin Biosynthesis CL(16:1(9Z)/22:5(7Z,10Z,13Z,16Z,19Z)/22:5(4Z,7Z,10Z,13Z,16Z)/18:0) (SMP0078072); Cardiolipin Biosynthesis CL(16:1(9Z)/22:5(7Z,10Z,13Z,16Z,19Z)/22:5(4Z,7Z,10Z,13Z,16Z)/18:1(11Z)) (SMP0078073); Cardiolipin Biosynthesis CL(16:1(9Z)/22:5(7Z,10Z,13Z,16Z,19Z)/22:5(4Z,7Z,10Z,13Z,16Z)/18:1(9Z)) (SMP0078074); Cardiolipin Biosynthesis CL(16:1(9Z)/22:5(7Z,10Z,13Z,16Z,19Z)/22:5(4Z,7Z,10Z,13Z,16Z)/18:2(9Z,12Z)) (SMP0078075); Cardiolipin Biosynthesis CL(16:1(9Z)/22:5(7Z,10Z,13Z,16Z,19Z)/22:5(4Z,7Z,10Z,13Z,16Z)/20:4(5Z,8Z,11Z,14Z)) (SMP0078076); Cardiolipin Biosynthesis CL(16:1(9Z)/22:5(7Z,10Z,13Z,16Z,19Z)/22:5(4Z,7Z,10Z,13Z,16Z)/22:5(4Z,7Z,10Z,13Z,16Z)) (SMP0078077); Cardiolipin Biosynthesis CL(16:1(9Z)/22:5(7Z,10Z,13Z,16Z,19Z)/22:5(4Z,7Z,10Z,13Z,16Z)/22:5(7Z,10Z,13Z,16Z,19Z)) (SMP0078078); Cardiolipin Biosynthesis CL(16:1(9Z)/22:5(7Z,10Z,13Z,16Z,19Z)/22:5(4Z,7Z,10Z,13Z,16Z)/22:6(4Z,7Z,10Z,13Z,16Z,19Z)) (SMP0078079); Cardiolipin Biosynthesis CL(16:1(9Z)/22:5(7Z,10Z,13Z,16Z,19Z)/22:5(7Z,10Z,13Z,16Z,19Z)/16:0) (SMP0078080); Cardiolipin Biosynthesis CL(16:1(9Z)/22:5(7Z,10Z,13Z,16Z,19Z)/22:5(7Z,10Z,13Z,16Z,19Z)/16:1(9Z)) (SMP0078081); Cardiolipin Biosynthesis CL(16:1(9Z)/22:5(7Z,10Z,13Z,16Z,19Z)/22:5(7Z,10Z,13Z,16Z,19Z)/18:0) (SMP0078082); Cardiolipin Biosynthesis CL(16:1(9Z)/22:5(7Z,10Z,13Z,16Z,19Z)/22:5(7Z,10Z,13Z,16Z,19Z)/18:1(11Z)) (SMP0078083); Cardiolipin Biosynthesis CL(16:1(9Z)/22:5(7Z,10Z,13Z,16Z,19Z)/22:5(7Z,10Z,13Z,16Z,19Z)/18:1(9Z)) (SMP0078084); Cardiolipin Biosynthesis CL(16:1(9Z)/22:5(7Z,10Z,13Z,16Z,19Z)/22:5(7Z,10Z,13Z,16Z,19Z)/18:2(9Z,12Z)) (SMP0078085); Cardiolipin Biosynthesis CL(16:1(9Z)/22:5(7Z,10Z,13Z,16Z,19Z)/22:5(7Z,10Z,13Z,16Z,19Z)/20:4(5Z,8Z,11Z,14Z)) (SMP0078086); Cardiolipin Biosynthesis CL(16:1(9Z)/22:5(7Z,10Z,13Z,16Z,19Z)/22:5(7Z,10Z,13Z,16Z,19Z)/22:5(4Z,7Z,10Z,13Z,16Z)) (SMP0078087); Cardiolipin Biosynthesis CL(16:1(9Z)/22:5(7Z,10Z,13Z,16Z,19Z)/22:5(7Z,10Z,13Z,16Z,19Z)/22:5(7Z,10Z,13Z,16Z,19Z)) (SMP0078088); Cardiolipin Biosynthesis CL(16:1(9Z)/22:5(7Z,10Z,13Z,16Z,19Z)/22:5(7Z,10Z,13Z,16Z,19Z)/22:6(4Z,7Z,10Z,13Z,16Z,19Z)) (SMP0078089); Cardiolipin Biosynthesis CL(16:1(9Z)/22:5(7Z,10Z,13Z,16Z,19Z)/22:6(4Z,7Z,10Z,13Z,16Z,19Z)/16:1(9Z)) (SMP0078090); Cardiolipin Biosynthesis CL(16:1(9Z)/22:5(7Z,10Z,13Z,16Z,19Z)/22:6(4Z,7Z,10Z,13Z,16Z,19Z)/22:5(4Z,7Z,10Z,13Z,16Z)) (SMP0078091); Cardiolipin Biosynthesis CL(16:1(9Z)/22:5(7Z,10Z,13Z,16Z,19Z)/22:6(4Z,7Z,10Z,13Z,16Z,19Z)/22:5(7Z,10Z,13Z,16Z,19Z)) (SMP0078092); Cardiolipin Biosynthesis CL(16:1(9Z)/22:5(7Z,10Z,13Z,16Z,19Z)/22:6(4Z,7Z,10Z,13Z,16Z,19Z)/22:6(4Z,7Z,10Z,13Z,16Z,19Z)) (SMP0078093); Cardiolipin Biosynthesis CL(16:1(9Z)/22:6(4Z,7Z,10Z,13Z,16Z,19Z)/16:1(9Z)/22:6(4Z,7Z,10Z,13Z,16Z,19Z)) (SMP0078094); Cardiolipin Biosynthesis CL(16:1(9Z)/22:6(4Z,7Z,10Z,13Z,16Z,19Z)/18:1(11Z)/16:1(9Z)) (SMP0078095); Cardiolipin Biosynthesis CL(16:1(9Z)/22:6(4Z,7Z,10Z,13Z,16Z,19Z)/18:1(11Z)/18:1(11Z)) (SMP0078096); Cardiolipin Biosynthesis CL(16:1(9Z)/22:6(4Z,7Z,10Z,13Z,16Z,19Z)/18:1(11Z)/18:1(9Z)) (SMP0078097); Cardiolipin Biosynthesis CL(16:1(9Z)/22:6(4Z,7Z,10Z,13Z,16Z,19Z)/18:1(11Z)/22:6(4Z,7Z,10Z,13Z,16Z,19Z)) (SMP0078098); Cardiolipin Biosynthesis CL(16:1(9Z)/22:6(4Z,7Z,10Z,13Z,16Z,19Z)/18:1(9Z)/16:1(9Z)) (SMP0078099); Cardiolipin Biosynthesis CL(16:1(9Z)/22:6(4Z,7Z,10Z,13Z,16Z,19Z)/18:1(9Z)/18:1(11Z)) (SMP0078100); Cardiolipin Biosynthesis CL(16:1(9Z)/22:6(4Z,7Z,10Z,13Z,16Z,19Z)/18:1(9Z)/18:1(9Z)) (SMP0078101); Cardiolipin Biosynthesis CL(16:1(9Z)/22:6(4Z,7Z,10Z,13Z,16Z,19Z)/18:1(9Z)/22:6(4Z,7Z,10Z,13Z,16Z,19Z)) (SMP0078102); Cardiolipin Biosynthesis CL(16:1(9Z)/22:6(4Z,7Z,10Z,13Z,16Z,19Z)/18:2(9Z,12Z)/16:1(9Z)) (SMP0078103); Cardiolipin Biosynthesis CL(16:1(9Z)/22:6(4Z,7Z,10Z,13Z,16Z,19Z)/18:2(9Z,12Z)/18:2(9Z,12Z)) (SMP0078104); Cardiolipin Biosynthesis CL(16:1(9Z)/22:6(4Z,7Z,10Z,13Z,16Z,19Z)/18:2(9Z,12Z)/22:6(4Z,7Z,10Z,13Z,16Z,19Z)) (SMP0078105); Cardiolipin Biosynthesis CL(16:1(9Z)/22:6(4Z,7Z,10Z,13Z,16Z,19Z)/20:4(5Z,8Z,11Z,14Z)/16:1(9Z)) (SMP0078106); Cardiolipin Biosynthesis CL(16:1(9Z)/22:6(4Z,7Z,10Z,13Z,16Z,19Z)/20:4(5Z,8Z,11Z,14Z)/20:4(5Z,8Z,11Z,14Z)) (SMP0078107); Cardiolipin Biosynthesis CL(16:1(9Z)/22:6(4Z,7Z,10Z,13Z,16Z,19Z)/20:4(5Z,8Z,11Z,14Z)/22:6(4Z,7Z,10Z,13Z,16Z,19Z)) (SMP0078108); Cardiolipin Biosynthesis CL(16:1(9Z)/22:6(4Z,7Z,10Z,13Z,16Z,19Z)/22:5(4Z,7Z,10Z,13Z,16Z)/16:1(9Z)) (SMP0078109); Cardiolipin Biosynthesis CL(16:1(9Z)/22:6(4Z,7Z,10Z,13Z,16Z,19Z)/22:5(4Z,7Z,10Z,13Z,16Z)/22:5(4Z,7Z,10Z,13Z,16Z)) (SMP0078110); Cardiolipin Biosynthesis CL(16:1(9Z)/22:6(4Z,7Z,10Z,13Z,16Z,19Z)/22:5(4Z,7Z,10Z,13Z,16Z)/22:5(7Z,10Z,13Z,16Z,19Z)) (SMP0078111)